MNXR180064: TR_met667_c_g

Reaction: N-succinyl-L-glutamate 5-semialdehyde (MNXM1763) [side 1] = N-succinyl-L-glutamate 5-semialdehyde (MNXM1763) [side 2]
Mass and charge balanced. Transport between compartments.

The same reaction in each source database:
- ModelSEED rxn31852 (TR_met667_c_g): N-Succinyl-L-glutamate 5-semialdehyde [inside] = N-Succinyl-L-glutamate 5-semialdehyde [outside]
- ModelSEED rxn31856 (TR_met667_c_x): N-Succinyl-L-glutamate 5-semialdehyde [inside] = N-Succinyl-L-glutamate 5-semialdehyde [outside]
